Pathway: L-phenylalanine degradation
Organism: Trypanosoma cruzi

Class: Amino-acid degradation

Sub-pathway: acetoacetate and fumarate from L-phenylalanine
Step 2 of 6: Tyrosine aminotransferase, UniProt P33447, EC 2.6.1.5
  L-tyrosine + 2-oxoglutarate = 3-(4-hydroxyphenyl)pyruvate + L-glutamate [RHEA:15093]
  Cofactors: pyridoxal 5'-phosphate
  Location: Cytoplasm. Mitochondrion
